Organism: Escherichia coli O127:H6 (strain E2348/69 / EPEC)

Sub-pathway: GMP from guanine
Step 1 of 1: Xanthine-guanine phosphoribosyltransferase, gene gpt (E2348C_0231), UniProt B7UJC6, EC 2.4.2.-, 2.4.2.22
  guanine + 5-phospho-alpha-D-ribose 1-diphosphate => GMP + diphosphate [RHEA:25424]
  xanthine + 5-phospho-alpha-D-ribose 1-diphosphate => XMP + diphosphate [RHEA:10800]
  hypoxanthine + 5-phospho-alpha-D-ribose 1-diphosphate => IMP + diphosphate [RHEA:17973]
  Cofactors: Mg(2+)
  Location: Cell inner membrane; Peripheral membrane protein
  Evidence for the pathway: by sequence model

Pathway: GMP biosynthesis via salvage pathway (purine metabolism) in Escherichia coli O127:H6 (strain E2348/69 / EPEC).
